Pathway: pyridoxal 5'-phosphate biosynthesis
Organism: Aeropyrum pernix (strain ATCC 700893 / DSM 11879 / JCM 9820 / NBRC 100138 / K1)

Class: Cofactor biosynthesis

Member: Pyridoxal 5'-phosphate synthase subunit PdxS, gene pdxS (APE_0246.1), UniProt Q9YFK2, EC 4.3.3.6
  aldehydo-D-ribose 5-phosphate + D-glyceraldehyde 3-phosphate + L-glutamine = pyridoxal 5'-phosphate + L-glutamate + phosphate + 3 H2O + H(+) [RHEA:31507]
  Function: Catalyzes the formation of pyridoxal 5'-phosphate from ribose 5-phosphate (RBP), glyceraldehyde 3-phosphate (G3P) and ammonia. The ammonia is provided by the PdxT subunit. Can also use ribulose 5-phosphate and dihydroxyacetone phosphate as substrates, resulting from enzyme-catalyzed isomerization of RBP and G3P, respectively.
  Evidence for the pathway: by sequence model
Member: Pyridoxal 5'-phosphate synthase subunit PdxT, gene pdxT (APE_0244.1), UniProt Q9YFK4, EC 4.3.3.6, 3.5.1.2
  aldehydo-D-ribose 5-phosphate + D-glyceraldehyde 3-phosphate + L-glutamine = pyridoxal 5'-phosphate + L-glutamate + phosphate + 3 H2O + H(+) [RHEA:31507]
  L-glutamine + H2O = L-glutamate + NH4(+) [RHEA:15889]
  Function: Catalyzes the hydrolysis of glutamine to glutamate and ammonia as part of the biosynthesis of pyridoxal 5'-phosphate. The resulting ammonia molecule is channeled to the active site of PdxS.
  Evidence for the pathway: by sequence model
